cell division control protein 42
KEGG ortholog K04393
Symbol: CDC42

Pathways:
* MAPK signaling pathway (map04010)
* MAPK signaling pathway - yeast (map04011)
* Ras signaling pathway (map04014)
* Rap1 signaling pathway (map04015)
* Chemokine signaling pathway (map04062)
* Endocytosis (map04144)
* Axon guidance (map04360)
* VEGF signaling pathway (map04370)
* Focal adhesion (map04510)
* IgSF CAM signaling (map04517)
* Integrin signaling (map04518)
* Cadherin signaling (map04519)
* Adherens junction (map04520)
* Tight junction (map04530)
* T cell receptor signaling pathway (map04660)
* Fc gamma R-mediated phagocytosis (map04666)
* Leukocyte transendothelial migration (map04670)
* Neurotrophin signaling pathway (map04722)
* Regulation of actin cytoskeleton (map04810)
* GnRH signaling pathway (map04912)
* Non-alcoholic fatty liver disease (map04932)
* AGE-RAGE signaling pathway in diabetic complications (map04933)
* Bacterial invasion of epithelial cells (map05100)
* Epithelial cell signaling in Helicobacter pylori infection (map05120)
* Pathogenic Escherichia coli infection (map05130)
* Shigellosis (map05131)
* Salmonella infection (map05132)
* Yersinia infection (map05135)
* Human papillomavirus infection (map05165)
* Pathways in cancer (map05200)
* Viral carcinogenesis (map05203)
* Proteoglycans in cancer (map05205)
* Renal cell carcinoma (map05211)
* Pancreatic cancer (map05212)
* Lipid and atherosclerosis (map05417)

Diseases:
* Takenouchi-Kosaki syndrome (H02667)

Functional classification:
* KEGG Orthology (KO) > Brite Hierarchies > Protein families: genetic information processing > Membrane trafficking
* KEGG Orthology (KO) > Brite Hierarchies > Protein families: genetic information processing > Chromosome and associated proteins
* KEGG Orthology (KO) > Brite Hierarchies > Protein families: signaling and cellular processes > Exosome
* KEGG Orthology (KO) > Brite Hierarchies > Protein families: signaling and cellular processes > GTP-binding proteins
* Membrane trafficking > Exocytosis > Small GTPases and associated proteins > Rho GTPases
* Membrane trafficking > Endocytosis > Lipid raft mediated endocytosis > GRAF1-dependent endocytosis
* Membrane trafficking > Endocytosis > Macropinocytosis > Ras GTPases
* Chromosome and associated proteins > Eukaryotic type > Centrosome formation proteins > Other centrosome associated proteins
* Exosome > Exosomal proteins > Exosomal proteins of microglial cells
* Exosome > Exosomal proteins > Exosomal proteins of breast milk
* GTP-binding proteins > Small (monomeric) G-proteins > Rho Family > Rac/Cdc42 [OT]

Genes in model organisms:
* Homo sapiens (human): CDC42
* Mus musculus (house mouse): Cdc42
* Drosophila melanogaster (fruit fly): Cdc42
* Caenorhabditis elegans (nematode): cdc-42, crp-1
* Saccharomyces cerevisiae (budding yeast): CDC42
* Rattus norvegicus (rat): Cdc42
* Danio rerio (zebrafish): cdc42, cdc42l2, cdc42l
* Schizosaccharomyces pombe (fission yeast): cdc42

Cross-references:
* COG: COG1100

References:
* Gao XD et al. Sequential and distinct roles of the cadherin domain-containing protein Axl2p in cell polarization in yeast cell cycle. Mol Biol Cell 18:2542-60 (2007) doi:10.1091/mbc.E06-09-0822
* Munemitsu S et al. Molecular cloning and expression of a G25K cDNA, the human homolog of the yeast cell cycle gene CDC42. Mol Cell Biol 10:5977-82 (1990) PMID:2122236
